Cytochrome P450 2E1 (CYP2E1, UniProt P05181)

Organism: Homo sapiens
Cofactors: Heme
EC: 1.14.13.-;1.14.13.n7

Reactions catalysed
Caffeine + NADH + Oxygen => Theophylline + NAD + Water + Formaldehyde
Caffeine + NADH + Oxygen => Theobromine + NAD + Water + Formaldehyde
Ethanol + Oxygen + NADPH => Acetaldehyde + Water + NADP
Arachidonic acid + Oxygen => 19(S)-HETE + Water
Felbamate + Oxygen + NADPH + Hydrogen Ion => p-Hydroxyfelbamate + Water + NADP
Felbamate + Oxygen + NADPH + Hydrogen Ion => 2-Hydroxyfelbamate + Water + NADP
Caffeine + Oxygen + Water => 1,3,7-Trimethyluric acid + Hydrogen peroxide
Acetaminophen + NAD => NAPQI + NADH
Phenytoin arene-oxide + Water => Phenytoin dihydrodiol
Acetylhydrazine + NADPH + Hydrogen Ion + Oxygen => NADP + Water + Hepatotoxins
Zidovudine + Oxygen + FMNH2 + NADPH => 3'-Amino-3'-deoxythymidine + Hydrogen Ion + Water + FMN + NADP

Function
Metabolizes several precarcinogens, drugs, and solvents to reactive metabolites. Inactivates a number of drugs and xenobiotics and also bioactivates many xenobiotic substrates to their hepatotoxic or carcinogenic forms.